Cellulose
KEGG compound C00760
Also called: (1,4-beta-D-Glucosyl)n; (1,4-beta-D-Glucosyl)n+1; (1,4-beta-D-Glucosyl)n-1; 1,4-beta-D-Glucan; Microcrystalline cellulose

Properties:
* Formula: (C6H10O5)n

Reactions:
* Cellulose + H2O <=> Cellulose + Cellobiose (R02886, EC 3.2.1.91)
* Cellulose + Orthophosphate <=> Cellulose + D-Glucose 1-phosphate (R02888, EC 2.4.1.49)
* UDP-glucose + Cellulose <=> UDP + Cellulose (R02889, EC 2.4.1.12)
* GDP + Cellulose <=> GDP-glucose + Cellulose (R02890, EC 2.4.1.29)
* Cellulose + H2O <=> Cellulose + Cellodextrin (R11307, EC 3.2.1.4)
* Cellulose(n+m) + Reduced acceptor + Oxygen <=> [(1->4)-beta-D-Glucosyl]n-(1->4)-D-glucono-1,5-lactone + Cellulose(m) + Acceptor + H2O (R11745, EC 1.14.99.54)
* Cellulose(n+m) + Reduced acceptor + Oxygen <=> 4-Dehydro-beta-D-glucosyl-[(1->4)-beta-D-glucosyl]n-1 + Cellulose(m) + Acceptor + H2O (R11747, EC 1.14.99.56)

Pathways:
* Starch and sucrose metabolism (map00500)
* Metabolic pathways (map01100)
* Carbohydrate digestion and absorption (map04973)

Comment:
* Same as: D00093 G10481

Cross-references:
* CAS: 9004-34-6
* PubChem: 4022
* ChEBI: 167580 18246
* NIKKAJI: J203.734C J335.626D
